Pathway figure: Recent advances towards BACE1 drug discovery and therapeutics design
Paper: Recent advances towards BACE1 drug discovery and therapeutics design. Saim Imran, et al. RSC Med Chem. 2026 Apr 9;17(5). PMC13086042, F13

Caption: BACE1 gene control and expression. Diagram of the pathway of BACE1 gene expression. BACE1 gene (shown in green) undergoes transcription to the BACE1 mRNA, which is translated to the BACE1 protein. BACE1 protein then cleaves the amyloid precursor peptide to C99, followed by further processing to Aβ by γ-secretase, which is release to the extracellular environment where it aggregates (pathway shown in black arrows). Various miRNAs and factors can influence BACE1 transcription and translation to increase (shown in green arrows) or to decrease (shown in red arrows with flat head). This figure has been reproduced from ref. 120 with permission from Cell Press, copyright 2005
